An enzyme

Reaction
- 4-hydroxybenzoate = phenol + CO2

Reactions in KEGG
- 4-Hydroxybenzoate <=> Phenol + CO2 (R01238)

Substrates
- 4-hydroxybenzoate

Products
- phenol; CO2

Pathways
- Aminobenzoate degradation (map00627)
- Microbial metabolism in diverse environments (map01120)

Name of this enzyme: 4-hydroxybenzoate decarboxylase
EC 4.1.1.61
Class: Lyases > Carbon-carbon lyases > Carboxy-lyases
Systematic name: 4-hydroxybenzoate carboxy-lyase (phenol-forming)
Also called: p-hydroxybenzoate decarboxylase; 4-hydroxybenzoate carboxy-lyase

Orthologs
- vanillate/4-hydroxybenzoate decarboxylase subunit C (bsdC, K01612)
- vanillate/4-hydroxybenzoate decarboxylase subunit D (bsdD, K21759)
- 4-hydroxybenzoate decarboxylase subunit C (bsdC, K16239)

History
- EC 4.1.1.61 created 1972

References
- Grant DJ and Patel JC. The non-oxidative decarboxylation of p-hydroxybenzoic acid, gentisic acid, protocatechuic acid and gallic acid by Klebsiella aerogenes (Aerobacter aerogenes). Antonie Van Leeuwenhoek 35:325-43 (1969) PMID:5309907
- Tschech A and Fuchs G. Anaerobic degradation of phenol via carboxylation to 4-hydroxybenzoate - in vitro study of isotope exchange between (CO2)-C-14 and 4-hydroxybenzoate. Arch Microbiol 152:594-599 (1989)
